Possible Homo sapiens genes, matched automatically to the figure's text: EGF, NGF, TGFA, LTA, TIRAP, TRAF2, LCK, ZAP70, PLCG2, RELA, RELB

Caption: The NFκB canonical signaling pathway from IPA. Dark red > 3-fold increase in gene expression; light red < 3-fold increase in gene expression; dark green – > 3-fold decrease in gene expression; light green – < 3-fold decrease in gene expression; gray – unchanged gene expression; no color – gene not in array. Gene symbols with a single border represent single genes. Double border represent a complex of genes or the possibility that alternative genes might act in the pathway.
Paper: From microarray to biology: an integrated experimental, statistical and in silico analysis of how the extracellular matrix modulates the phenotype of cancer cells. Mikhail G Dozmorov, et al. BMC Bioinformatics. 2008;9(Suppl 9):S4-S4. PMC2537575, Figure 5
Pathway figure: NFKB canonical signaling pathway from IPA
